A glycan

Properties
Mass: 666.6
Composition: (Glc)4

This glycan is (Glc)4.
KEGG glycan G08185

Cross-references
CCSD
GlyTouCan: G79168XT
JCGGDB: JCGG-STR029754
